ModE regulon
Caulobacter crescentus CB15, RegPrecise 3

Biological process: Molybdenum homeostasis
Effector: Molybdate
Regulator family: ModE
Regulator locus tag: CC0327
Regulog: ModE - Caulobacterales
Regulator type: Transcription factor
Regulation mode: repressor (activator)
Size: 3 genes in 2 operons
Method: comparative genomics reconstruction; positions are relative to the first gene's start codon

Regulated operons:
- modE. Site: TTATGCAGCCAAACTACATAA at 23 (score 6.5). Genes: modE (CC0327): Molybdate-responsive transcriptional regulator ModE.
- modA-modB. Site: TTATGTAGTTTGGCTGCATAA at -49 (score 6.5). Genes: modA (CC0328): Molybdate ABC transporter, permease protein; modB (CC0329): Molybdate ABC transporter, permease protein.
